Organism: Homo sapiens

Regulation collected from pathway and interaction resources:
FOXP3 (Forkhead box protein P3) regulates transcription of [this gene product] [HTRIdb; PMID 20554955]

Intercellular roles and location: ecm, secreted

Target: OVOS1
Identifier: Q6IE37
Protein name: Ovostatin homolog 1